A biochemical reaction

## Equation
L-Lysine + NAD+ <=> Delta1-Piperideine-2-carboxylate + Ammonia + NADH + H+

## Compounds
* NAD+ (C00003, C21H28N7O14P2)
* NADH (C00004, C21H29N7O14P2)
* Ammonia (C00014, NH3)
* L-Lysine (C00047, C6H14N2O2)
* H+ (C00080, H)
* Delta1-Piperideine-2-carboxylate (C04092, C6H9NO2)

## Substrate-product pairs
* NAD+ / NADH (RC00001)
* L-Lysine / Delta1-Piperideine-2-carboxylate (RC00297)

This reaction is L-lysine:NAD+ oxidoreductase (deaminating, cyclizing).
KEGG reaction R00445

## Enzymes
* lysine dehydrogenase (EC 1.4.1.15)

## Cross-references
* RHEA: 18508
